Relations of Homo sapiens TNFRSF1A in PhosphoSitePlus, through Pathway Commons

TNFRSF1A has its phosphorylation controlled by IKBKB [PMID 21724995]; PRKACA [PMID 23312004, 32159413].